Protein diaphanous homolog 2 (gene DIAPH2, UniProt O60879, HMDBP08345); also called DRF2, Diaphanous-related formin-2

Organism: Homo sapiens
Location: cytosol; Isoform 3:Cytoplasm; Early endosome
General function: Involved in actin binding
Specific function: Could be involved in oogenesis. Involved in the regulation of endosome dynamics. Implicated in a novel signal transduction pathway, in which isoform 3 and CSK are sequentially activated by RHOD to regulate the motility of early endosomes through interactions with the actin cytoskeleton
Domains: Drf_FH3 (PF06367), Drf_GBD (PF06371), FH2 (PF02181), Drf_DAD (PF06345)

Associated metabolites
Guanosine triphosphate

Gene Ontology
Function: rho gtpase binding; binding; ras gtpase binding; small gtpase binding; gtpase binding; enzyme binding; actin binding; cytoskeletal protein binding; protein binding
Process: cellular process; cellular component organization at cellular level; organelle organization; actin cytoskeleton organization; cytoskeleton organization; cellular component organization; cellular component organization or biogenesis

References
PMID 17081983, PMID 19413330, PMID 15772651, PMID 9497258, PMID 12577064